An enzyme

Reaction:
* methylamine + a [Co(I) methylamine-specific corrinoid protein] = a [methyl-Co(III) methylamine-specific corrinoid protein] + NH3

Reactions in KEGG:
* Methylamine + Coenzyme M <=> Ammonia + 2-(Methylthio)ethanesulfonate (R09998)
* Methylamine + Co(I) corrinoid protein <=> Ammonia + Methyl-Co(III) corrinoid protein (R10014)

Substrates:
* methylamine; [Co(I) methylamine-specific corrinoid protein]

Products:
* [methyl-Co(III) methylamine-specific corrinoid protein]; NH3

Pathways:
* Methane metabolism (map00680)
* Microbial metabolism in diverse environments (map01120)

This enzyme is methylamine---corrinoid protein Co-methyltransferase.
EC 2.1.1.248
Class: Transferases > Transferring one-carbon groups > Methyltransferases
Systematic name: monomethylamine:5-hydroxybenzimidazolylcobamide Co-methyltransferase
Also called: mtmB (gene name); monomethylamine methyltransferase

Comment:
* The enzyme, which catalyses the transfer of a methyl group from methylamine to a methylamine-specific corrinoid protein (MtmC), is involved in methanogenesis from methylamine. The enzyme contains the unusual amino acid pyrrolysine [3]. Methylation of the corrinoid protein requires the central cobalt to be in the Co(I) state. During methylation the cobalt is oxidized to the Co(III) state. The methylated corrinoid protein is substrate for EC 2.1.1.247, methylated methylamine-specific corrinoid protein:coenzyme M methyltransferase.

Orthologs:
* methylamine---corrinoid protein Co-methyltransferase (mtmB, K16176)

History:
* EC 2.1.1.248 created 2012

References:
* Burke SA and Krzycki JA. Reconstitution of Monomethylamine:Coenzyme M methyl transfer with a corrinoid protein and two methyltransferases purified from Methanosarcina barkeri. J Biol Chem 272:16570-7 (1997) PMID:9195968
* Burke SA et al. Clustered genes encoding the methyltransferases of methanogenesis from monomethylamine. J Bacteriol 180:3432-40 (1998) PMID:9642198
* Krzycki JA. Function of genetically encoded pyrrolysine in corrinoid-dependent methylamine methyltransferases. Curr Opin Chem Biol 8:484-91 (2004) PMID:15450490
